Curated chemical-gene interactions, Comparative Toxicogenomics Database
Organism: Fundulus heteroclitus

The compound results in decreased expression of mRNA:
- ADH4, GSTA3 (PMID 16690119)

Compound: chromic chloride (MeSH C022990)
